Causal activity model. Organism: Homo sapiens.

1. protein xylosyltransferase activity, enabled by XYLT1 [PMID 16569644]
   occurs in: Golgi apparatus [PMID 16569644]

Gene products: XYLT1

Model: XYLT1 (HGNC:15516)